Ortholog: 5-deoxy-5-amino-3-dehydroquinate synthase
KEGG ortholog K16020
Symbol: rifG, asm47

## Reactions catalysed
* AminoDAHP <=> AminoDHQ + Orthophosphate (R06592)

## Pathways
* Biosynthesis of ansamycins (map01051)
* Biosynthesis of secondary metabolites (map01110)
